Tetrahydrofolate interconversion in Picrophilus torridus (strain ATCC 700027 / DSM 9790 / JCM 10055 / NBRC 100828 / KAW 2/3)

Class: One-carbon metabolism

Member: Glutamate formimidoyltransferase, gene PTO1242, UniProt Q6KZM5, EC 2.1.2.5, 6.3.3.2
  (6S)-5-formyl-5,6,7,8-tetrahydrofolate + L-glutamate = N-formyl-L-glutamate + (6S)-5,6,7,8-tetrahydrofolate + H(+) [RHEA:23240] PMID:20952389
  5-formimidoyltetrahydrofolate + L-glutamate = N-formimidoyl-L-glutamate + (6S)-5,6,7,8-tetrahydrofolate [RHEA:15097] PMID:20952389
  (6S)-5-formyl-5,6,7,8-tetrahydrofolate + ATP = (6R)-5,10-methenyltetrahydrofolate + ADP + phosphate [RHEA:10488] PMID:20952389
  Location: Cytoplasm
  Function: Catalyzes the transfer of the formyl group from N-formylglutamate to tetrahydrofolate (THF) to yield 5-formyltetrahydrofolate (5-CHO-THF) and glutamate (Glu). The triglutamate form of 5-CHO-THF (5-CHO-THF-Glu3) can also be used as substrate. It can also catalyze the transfer of the formimino group from N-formiminoglutamate to tetrahydrofolate (THF) to yield 5-formiminotetrahydrofolate (5-NH=CH-THF) and glutamate (Glu). It can replace YgfA to catalyze the irreversible ATP-dependent transformation of 5-CHO-THF to form 5,10-methenyltetrahydrofolate (5,10-CH=THF).
Member: Formate--tetrahydrofolate ligase, gene fhs (PTO1244), UniProt Q6KZM3, EC 6.3.4.3
  (6S)-5,6,7,8-tetrahydrofolate + formate + ATP = (6R)-10-formyltetrahydrofolate + ADP + phosphate [RHEA:20221]
  Evidence for the pathway: by sequence model
Member: Bifunctional protein FolD, gene folD (PTO1071), UniProt Q6L046, EC 1.5.1.5, 3.5.4.9
  (6R)-5,10-methylene-5,6,7,8-tetrahydrofolate + NADP(+) = (6R)-5,10-methenyltetrahydrofolate + NADPH [RHEA:22812]
  (6R)-5,10-methenyltetrahydrofolate + H2O = (6R)-10-formyltetrahydrofolate + H(+) [RHEA:23700]
  Function: Catalyzes the oxidation of 5,10-methylenetetrahydrofolate to 5,10-methenyltetrahydrofolate and then the hydrolysis of 5,10-methenyltetrahydrofolate to 10-formyltetrahydrofolate.
  Evidence for the pathway: by sequence model
